An enzyme

## Reaction
  Endonucleolytic cleavage of RNA precursor into two, leaving 5'-hydroxy and 3'-phosphate groups

Name of this enzyme: ribonuclease F
EC 3.1.27.7
Class: Hydrolases > Acting on ester bonds > Endoribonucleases producing 3'-phosphomonoesters
Also called: ribonuclease F (E. coli)

## History
  EC 3.1.27.7 created 1984

## References
  Gurevitz M et al. A cleavage site of ribonuclease F. A putative processing endoribonuclease from Escherichia coli. Eur J Biochem 124:553-9 (1982) PMID:6179777
  Watson N and Apirion D. Ribonuclease F, a putative processing endoribonuclease from Escherichia coli. Biochem Biophys Res Commun 103:543-51 (1981) PMID:6277308
